4-hydroxyphenylpyruvate biosynthesis

Organism: Homo sapiens
Source: HumanCyc (Pathway Commons 12) PWY-5886

The conversion of tyr to 4-hydroxyphenylpyruvate by an aminotransferase is a common reaction, found in most organisms. In some organisms it is part of degradative pathways (as in tyrosine degradation I) while in others it is part of biosynthetic pathways (as in pwy-1581). 4-hydroxyphenylpyruvate is an central precursor, which is used for the synthesis of primary metabolites such as plastoquinone-9 and vitamin-e, both important quinones found in all oxygenic photosynthetic organisms, as well as secondary metabolites, such as cpd-6981.

Steps:

Reaction 1: 2-oxoglutarate + L-tyrosine → L-glutamate + 4-hydroxyphenylpyruvate
Reaction: 2-oxoglutarate + tyr => glt + 4-hydroxyphenylpyruvate
Location: cytosol
Catalyst: TAT | TAT with cofactor pyridoxal-P (EC 2.6.1.5)
Where:
  TAT (as a complex) = complex of 2 TAT
Evidence (PubMed): 7999802, 6128088

Participating genes (1): TAT